ARHGEF3: innate immunity interactions
Curated in InnateDB. Organism: Homo sapiens.

- TRIM23 interacts with ARHGEF3 (physical association). two hybrid, PMID 25416956